Rflna (MGI:MGI:1920371)
Organism: Mus musculus
Type: Gene Ontology causal activity model

Annotated activities:
- Rflna has filamin binding [direct assay: PMID 24436304]
- Rflna acts causally upstream of or within skeletal system morphogenesis (results in morphogenesis of vertebral column) [genetic interaction: PMID 24436304]
- Rflna acts causally upstream of or within negative regulation of chondrocyte development [genetic interaction: PMID 24436304]
- Rflna acts causally upstream of or within negative regulation of bone mineralization involved in bone maturation [genetic interaction: PMID 24436304]
- Rflna acts causally upstream of or within actin filament bundle organization (occurs in chondrocyte) [genetic interaction: PMID 24436304]
Other statements:
- Rflna (located in actin filament bundle (part of chondrocyte)) [direct assay: PMID 24436304]